Pathway: adenosylcobalamin biosynthesis
Organism: Alcanivorax borkumensis (strain ATCC 700651 / DSM 11573 / NCIMB 13689 / SK2)

Class: Cofactor biosynthesis

Member: Cobyric acid synthase, gene cobQ (ABO_2365), UniProt Q0VLY5
  Function: Catalyzes amidations at positions B, D, E, and G on adenosylcobyrinic A,C-diamide. NH(2) groups are provided by glutamine, and one molecule of ATP is hydrogenolyzed for each amidation.
  Evidence for the pathway: by sequence model

Sub-pathway: precorrin-2 from uroporphyrinogen III
Step 1 of 1: Siroheme synthase, gene cysG (ABO_1295), UniProt Q0VQ05, EC 2.1.1.107, 1.3.1.76, 4.99.1.4
  uroporphyrinogen III + 2 S-adenosyl-L-methionine = precorrin-2 + 2 S-adenosyl-L-homocysteine + H(+) [RHEA:32459]
  precorrin-2 + NAD(+) = sirohydrochlorin + NADH + 2 H(+) [RHEA:15613]
  siroheme + 2 H(+) = sirohydrochlorin + Fe(2+) [RHEA:24360]
  Function: Multifunctional enzyme that catalyzes the SAM-dependent methylations of uroporphyrinogen III at position C-2 and C-7 to form precorrin-2 via precorrin-1. Then it catalyzes the NAD-dependent ring dehydrogenation of precorrin-2 to yield sirohydrochlorin. Finally, it catalyzes the ferrochelation of sirohydrochlorin to yield siroheme.
  Evidence for the pathway: by sequence model

Sub-pathway: sirohydrochlorin from precorrin-2
Step 1 of 1: Siroheme synthase, gene cysG (ABO_1295), UniProt Q0VQ05, EC 2.1.1.107, 1.3.1.76, 4.99.1.4
  uroporphyrinogen III + 2 S-adenosyl-L-methionine = precorrin-2 + 2 S-adenosyl-L-homocysteine + H(+) [RHEA:32459]
  precorrin-2 + NAD(+) = sirohydrochlorin + NADH + 2 H(+) [RHEA:15613]
  siroheme + 2 H(+) = sirohydrochlorin + Fe(2+) [RHEA:24360]
  Function: Multifunctional enzyme that catalyzes the SAM-dependent methylations of uroporphyrinogen III at position C-2 and C-7 to form precorrin-2 via precorrin-1. Then it catalyzes the NAD-dependent ring dehydrogenation of precorrin-2 to yield sirohydrochlorin. Finally, it catalyzes the ferrochelation of sirohydrochlorin to yield siroheme.
  Evidence for the pathway: by sequence model
